Organism: Shewanella amazonensis (strain ATCC BAA-1098 / SB2B)

Sub-pathway: alpha-ribazole from 5,6-dimethylbenzimidazole
Step 1 of 2: Nicotinate-nucleotide--dimethylbenzimidazole phosphoribosyltransferase, gene cobT (Sama_0762), UniProt A1S3L3, EC 2.4.2.21
  5,6-dimethylbenzimidazole + nicotinate beta-D-ribonucleotide = alpha-ribazole 5'-phosphate + nicotinate + H(+) [RHEA:11196]
  Function: Catalyzes the synthesis of alpha-ribazole-5'-phosphate from nicotinate mononucleotide (NAMN) and 5,6-dimethylbenzimidazole (DMB).
  Evidence for the pathway: by sequence model

Pathway: alpha-ribazole biosynthesis (nucleoside biosynthesis) in Shewanella amazonensis (strain ATCC BAA-1098 / SB2B).
